Oxidative phosphorylation in Albinaria turrita (Door snail) (Clausilia turrita)

Class: Energy metabolism

Member: Cytochrome c oxidase subunit 1, gene COI, UniProt Q09333, EC 7.1.1.9
  4 Fe(II)-[cytochrome c] + O2 + 8 H(+)(in) => 4 Fe(III)-[cytochrome c] + 2 H2O + 4 H(+)(out) [RHEA:11436]
  Cofactors: heme, Cu cation
  Location: Mitochondrion inner membrane; Multi-pass membrane protein
  Function: Component of the cytochrome c oxidase, the last enzyme in the mitochondrial electron transport chain which drives oxidative phosphorylation. The respiratory chain contains 3 multisubunit complexes succinate dehydrogenase (complex II, CII), ubiquinol-cytochrome c oxidoreductase (cytochrome b-c1 complex, complex III, CIII) and cytochrome c oxidase (complex IV, CIV), that cooperate to transfer electrons derived from NADH and succinate to molecular oxygen, creating an electrochemical gradient over the inner membrane that drives transmembrane transport and the ATP synthase. Cytochrome c oxidase is the component of the respiratory chain that catalyzes the reduction of oxygen to water. Electrons originating from reduced cytochrome c in the intermembrane space (IMS) are transferred via the dinuclear copper A center (CU(A)) of subunit 2 and heme A of subunit 1 to the active site in subunit 1, a binuclear center (BNC) formed by heme A3 and copper B (CU(B)). The BNC reduces molecular oxygen to 2 water molecules using 4 electrons from cytochrome c in the IMS and 4 protons from the mitochondrial matrix.
  Evidence for the pathway: by similarity
